DYNC2I2
Organism: Homo sapiens
Identifier: Q96EX3
Protein name: Cytoplasmic dynein 2 intermediate chain 2

Regulation collected from pathway and interaction resources:
1. Binding partners, no direction known: DYNC2I1 [HINT, IntAct; PMID 31451806, 33961781, 38454149]; MAP3K7 [InnateDB, Lit-BM-17; PMID 19521662]; TAB2 [InnateDB, Lit-BM-17; PMID 19521662]; TAB3 [InnateDB, Lit-BM-17; PMID 19521662]; TRAF6 [InnateDB, Lit-BM-17; PMID 19521662]

Intercellular roles and location: intracellular